Compound: 4-O-Dimethylallyl-L-tyrosine
KEGG compound C20983
Also called: 4-O-Prenyl-L-tyrosine

Properties:
* Formula: C14H19NO3
* Exact mass: 249.1365
* Mol weight: 249.31

Reactions:
* Dimethylallyl diphosphate + L-Tyrosine <=> Diphosphate + 4-O-Dimethylallyl-L-tyrosine (R10968, EC 2.5.1.122)

Cross-references:
* PubChem: 254741442
